# LGALS14
Organism: Homo sapiens

Complexes listed under this subunit:
1. LGALS14 x2 [PDB; PDB:6k2y, PDB:6k2z]